Relations of Homo sapiens PCBD2 in HumanCyc, through Pathway Commons
Pathway Commons derived these pairs by rule from the database's reactions. Any PMIDs belong to those reactions, and may not test the pair.

PCBD2 catalyses a step that follows the step catalysed by PAH [PMID 3298976, 11980910]; TH [PMID 6127111, 11980910, 12210722]; TPH1 [PMID 7986090, 11980910]; TPH2 [PMID 11980910, 12511643, 19816759].